Reaction: NADP+ + Cholesterol <-> H+ + NADPH + Desmosterol (SABIO-RK)
Pathways: Metabolic pathways; Steroid biosynthesis; Terpenoid backbone biosynthesis
KEGG Reaction: R01457